Equation: an N(6)-acyl-L-lysine + H2O = a carboxylate + L-lysine
Left side:
- an N(6)-acyl-L-lysine [N6-acyl-L-lysine zwitterion]: CHEBI:57691; formula C7H13N2O3R, charge 0; SMILES [1*]C(=O)NCCCC[C@H]([NH3+])C(=O)[O-]
- H2O [water]: CHEBI:15377; formula H2O, charge 0; SMILES O
Right side:
- a carboxylate [carboxylic acid anion]: CHEBI:29067; formula CO2R, charge -1; SMILES [1*]C(=O)[O-]
- L-lysine [L-lysinium(1+)]: CHEBI:32551; formula C6H15N2O2, charge 1; SMILES [NH3+]CCCC[C@H]([NH3+])C(=O)[O-]
Reaction SMILES (left to right): [1*]C(=O)NCCCC[C@H]([NH3+])C(=O)[O-].[H]O[H]>>[1*]C(=O)[O-].[NH3+]CCCC[C@H]([NH3+])C(=O)[O-]
Status: approved, chemically balanced.

Literature: PMID:13445179

Enzyme classification: EC 3.5.1.17, acyl-lysine deacylase
Gene Ontology function: GO:0050477 acyl-lysine deacylase activity
Cross-references: MetaCyc ACYL-LYSINE-DEACYLASE-RXN; KEGG R00545
Rhea entry RHEA:24548.
